A drug

[Properties]
  Formula: C14H22ClNO2. HCl
  Exact mass: 307.1106
  Mol weight: 308.24

[Efficacy]
  Antiglaucoma, beta-Adrenergic receptor antagonist

[Targets]
  ADRB

[Pathways of the targets]
  Calcium signaling pathway (hsa04020)
  Neuroactive ligand-receptor interaction (hsa04080)
  Adrenergic signaling in cardiomyocytes (hsa04261)

[Interactions]
  Drug interaction

[Class]
  Cardiovascular agent
  DG01466  Adrenergic receptor antagonist
  DG01464  beta-Adrenergic receptor antagonist (Beta blocker)

This drug is Bupranolol hydrochloride (JP18).
KEGG drug D01454

[Classification]
  Anatomical Therapeutic Chemical (ATC) classification > C CARDIOVASCULAR SYSTEM > C07 BETA BLOCKING AGENTS > C07A BETA BLOCKING AGENTS > C07AA Beta blocking agents, non-selective > C07AA19 Bupranolol
  Drug groups > Cardiovascular agent > DG01466  Adrenergic receptor antagonist > DG01464  beta-Adrenergic receptor antagonist (Beta blocker) > DG00311  Bupranolol
  Target-based classification of drugs > G Protein-coupled receptors > Rhodopsin family > Adrenaline > ADRB
  Drugs listed in the Japanese Pharmacopoeia > Chemicals

[Comment]
  Propranolol derivative
  ATC code: C07AA19
  Chemical structure group: DG00311

[Cross-references]
  CAS: 15148-80-8
  PubChem: 7848517
  LigandBox: D01454
  NIKKAJI: J220.534C
